microRNA: hsa-miR-568
Species: Homo sapiens
Database: miRTarBase
Content: experimentally tested microRNA to target interactions; genes are those of the organism named

Weak evidence from HITS-CLIP, PMID 19536157 (2):
- SLC35F6 (solute carrier family 35 member F6)
- STRN (striatin)

Weak evidence from HITS-CLIP, PMID 21572407 (1):
CHORDC1

Weak evidence from HITS-CLIP, PMID 23313552 (4):
KATNAL1, PUM1, RUFY2, ZNF732

Weak evidence from HITS-CLIP, PMID 23824327 (5):
- JAK2 (Janus kinase 2)
- PLCXD1 (phosphatidylinositol specific phospholipase C X domain containing 1)
- RUNX1T1 (RUNX1 partner transcriptional co-repressor 1)
- SRRM4 (serine/arginine repetitive matrix 4)
- TRIP10 (thyroid hormone receptor interactor 10)

Weak evidence from HITS-CLIP, PMID 24906430 (2):
UGT2B4, ARRB1

Weak evidence from HITS-CLIP, PMID 27418678 (1):
- LHFPL6 (LHFPL tetraspan subfamily member 6)

Weak evidence from PAR-CLIP, HITS-CLIP, PMID 21572407 (1):
ADH1B

Weak evidence from PAR-CLIP, PMID 20371350 (9):
ANP32A BTN3A3 CLVS2 EIF5 LCLAT1 PIM3 RAC3 SNHG32 ZNF268

Weak evidence from PAR-CLIP, PMID 21572407 (17):
B3GNT2, DGKH, SLC25A46, AIMP1, RHOC, C15orf40, NDUFA6, MED13, LHFPL2, YY1, SPPL3, ARL13B, PMAIP1, GATA6, ACTR6, MYORG, ATP2A2

Weak evidence from PAR-CLIP, PMID 22012620 (1):
PIGN

Weak evidence from PAR-CLIP, PMID 22100165 (4):
LYSET MOB1B PCCA TBX18

Weak evidence from PAR-CLIP, PMID 22291592 (2):
- GCK (glucokinase)
- SH3BP5 (SH3 domain binding protein 5)

Weak evidence from PAR-CLIP, PMID 23446348 (11):
- CRIM1 (cysteine rich transmembrane BMP regulator 1)
- EIF1AX (eukaryotic translation initiation factor 1A X-linked)
- LZIC (leucine zipper and CTNNBIP1 domain containing)
- MTHFD2 (methylenetetrahydrofolate dehydrogenase (NADP+ dependent) 2, methenyltetrahydrofolate cyclohydrolase)
- NUFIP2 (nuclear FMR1 interacting protein 2)
- SLC7A14 (solute carrier family 7 member 14)
- TMEM167A (transmembrane protein 167A)
- TRIM35 (tripartite motif containing 35)
- VEGFA (vascular endothelial growth factor A)
- ZNF609 (zinc finger protein 609)
- ZSWIM6 (zinc finger SWIM-type containing 6)

Weak evidence from PAR-CLIP, PMID 23592263 (13):
AKIRIN1, B2M, C5orf24, DUSP2, ETV3, GNG5, GXYLT1, MCFD2, MIER3, MPRIP, SKIL, SLITRK4, ZKSCAN8

Weak evidence from PAR-CLIP, PMID 27292025 (1):
BNC2
